A KEGG ortholog group

Functional classification:
- KEGG Orthology (KO) > Not Included in Pathway or Brite > Unclassified: metabolism > Enzymes with EC numbers

Name of this ortholog: NAD(P)H-quinone oxidoreductase subunit T, chloroplastic
KEGG ortholog K23051
Symbol: ndhT
EC: 7.1.1.-

Genes in model organisms:
- Arabidopsis thaliana (thale cress): NdhT
- Oryza sativa japonica (Japanese rice): 4350079

References:
- Yamamoto H et al. An Src homology 3 domain-like fold protein forms a ferredoxin binding site for the chloroplast NADH dehydrogenase-like complex in Arabidopsis. Plant Cell 23:1480-93 (2011) PMID:21505067
- Yamamoto H and Shikanai T. In planta mutagenesis of Src homology 3 domain-like fold of NdhS, a ferredoxin-binding subunit of the chloroplast NADH dehydrogenase-like complex in  Arabidopsis: a conserved Arg-193 plays a critical role in ferredoxin binding. J Biol Chem 288:36328-37 (2013) doi:10.1074/jbc.M113.511584
